Short peptides

Organism: Bacillus subtilis 168
Source: SubtiWiki functional category

Genes and their functions:
- S1027 (new_2779165_2779384_c)
- comS (BSU_03500): control of ComK degradation
- fbpB (BSU_04530): RNA chaperone
- phrA (BSU_12440): control of sporulation initiation
- phrC (BSU_03780): control of ComA activity
- phrE (BSU_25840): control of sporulation initiation
- phrF (BSU_37470): control of ComA activity
- phrG (BSU_40310): control of DegU activity
- phrH (BSU_06839): control of sporulation initiation
- phrI (BSU_05020): control of the transfer of the mobile genetic element ICEBs1
- phrK (BSU_18920): control of comA activity
- spyA (new_2778792_2778922_c): antitoxin to spyT
- spyT (BSU_27190): unknown

Parent categories: Groups of genes
